Tfdp2 (MGI:MGI:107167)
Organism: Mus musculus
Type: Gene Ontology causal activity model

Annotated activities:
- Tfdp2 has DNA-binding transcription factor activity [PMID 11591818]
- Tfdp2 acts causally upstream of or within regulation of DNA-templated transcription [PMID 11591818]
Other statements:
- Tfdp2 (located in nuclear envelope) [PMID 11591818]
- Tfdp2 (part of transcription regulator complex) [PMID 11591818]